L-lysine biosynthesis via DAP pathway in Rhizobium johnstonii (strain DSM 114642 / LMG 32736 / 3841) (Rhizobium leguminosarum bv. viciae)

Class: Amino-acid biosynthesis

Sub-pathway: LL-2,6-diaminopimelate from (S)-tetrahydrodipicolinate (succinylase route)
Step 1 of 3: 2,3,4,5-tetrahydropyridine-2,6-dicarboxylate N-succinyltransferase, gene dapD (RL0437), UniProt Q1MM74, EC 2.3.1.117
  (S)-2,3,4,5-tetrahydrodipicolinate + succinyl-CoA + H2O = (S)-2-succinylamino-6-oxoheptanedioate + CoA [RHEA:17325]
  Location: Cytoplasm
  Evidence for the pathway: by sequence model
Step 3 of 3: Succinyl-diaminopimelate desuccinylase, gene dapE (RL0436), UniProt Q1MM75, EC 3.5.1.18
  N-succinyl-(2S,6S)-2,6-diaminopimelate + H2O = (2S,6S)-2,6-diaminopimelate + succinate [RHEA:22608]
  Cofactors: Zn(2+), Co(2+)
  Evidence for the pathway: by sequence model
